Pathway: tRNA-queuosine biosynthesis
Organism: Shewanella sp. (strain MR-4)

Class: tRNA modification

Member: S-adenosylmethionine:tRNA ribosyltransferase-isomerase, gene queA (Shewmr4_1381), UniProt Q0HKF8, EC 2.4.99.17
  7-aminomethyl-7-carbaguanosine(34) in tRNA + S-adenosyl-L-methionine = epoxyqueuosine(34) in tRNA + adenine + L-methionine + 2 H(+) [RHEA:32155]
  Location: Cytoplasm
  Evidence for the pathway: by sequence model
Member: NADPH-dependent 7-cyano-7-deazaguanine reductase, gene queF (Shewmr4_2661), UniProt Q0HGT5, EC 1.7.1.13
  7-aminomethyl-7-carbaguanine + 2 NADP(+) = 7-cyano-7-carbaguanine + 2 NADPH + 3 H(+) [RHEA:13409]
  Location: Cytoplasm
  Evidence for the pathway: by sequence model
Member: Queuine tRNA-ribosyltransferase, gene tgt (Shewmr4_1382), UniProt Q0HKF7, EC 2.4.2.29
  7-aminomethyl-7-carbaguanine + guanosine(34) in tRNA = 7-aminomethyl-7-carbaguanosine(34) in tRNA + guanine [RHEA:24104]
  Cofactors: Zn(2+)
  Function: Catalyzes the base-exchange of a guanine (G) residue with the queuine precursor 7-aminomethyl-7-deazaguanine (PreQ1) at position 34 (anticodon wobble position) in tRNAs with GU(N) anticodons (tRNA-Asp, -Asn, -His and -Tyr). Catalysis occurs through a double-displacement mechanism. The nucleophile active site attacks the C1' of nucleotide 34 to detach the guanine base from the RNA, forming a covalent enzyme-RNA intermediate. The proton acceptor active site deprotonates the incoming PreQ1, allowing a nucleophilic attack on the C1' of the ribose to form the product. After dissociation, two additional enzymatic reactions on the tRNA convert PreQ1 to queuine (Q), resulting in the hypermodified nucleoside queuosine (7-(((4,5-cis-dihydroxy-2-cyclopenten-1-yl)amino)methyl)-7-deazaguanosine).
  Evidence for the pathway: by sequence model
